Reaction catalysed:
- L-erythrulose 1-phosphate = dihydroxyacetone phosphate + formaldehyde
Rhea reactions: L-erythrulose 1-phosphate = dihydroxyacetone phosphate + formaldehyde (RHEA:20932)

This is EC 4.1.2.2, ketotetrose-phosphate aldolase.
Other names: erythrulose-1-phosphate formaldehyde-lyase; erythrulose-1-phosphate synthetase; phosphoketotetrose aldolase
Class: Lyases (EC 4.-.-.-) > Carbon-carbon lyases (EC 4.1.-.-) > Aldehyde-lyases (EC 4.1.2.-)
